BBS7: pathway-derived functional interactions
Reactome functional interaction network. Organism: Homo sapiens.

BBS7 inhibits (-) [inhibition, same complex, shared input] ARL6, SSTR3.
BBS7 is acted on by [activation] BBS10, BBS12, CCT2, CCT3, CCT4, CCT5, CCT8, MKKS, TCP1.
BBS7 is functionally linked, without direction, to [same complex, same reaction, shared input] LZTFL1.
BBS7 is functionally linked, without direction, to [same complex, shared input] BBIP1, BBS1, BBS2, BBS4, BBS5, BBS9, RAB3IP, TTC8.